A biochemical reaction

[Equation]
GDP-6-deoxy-D-talose + NADP+ <=> GDP-4-dehydro-6-deoxy-D-mannose + NADPH + H+

[Compounds]
- NADPH (C00005, C21H30N7O17P3)
- NADP+ (C00006, C21H29N7O17P3)
- H+ (C00080, H)
- GDP-4-dehydro-6-deoxy-D-mannose (C01222, C16H23N5O15P2)
- GDP-6-deoxy-D-talose (C02977, C16H25N5O15P2)

[Substrate-product pairs]
- NADPH / NADP+ (RC00001)
- GDP-4-dehydro-6-deoxy-D-mannose / GDP-6-deoxy-D-talose (RC00182)

[Pathways]
- Fructose and mannose metabolism (map00051)
- Biosynthesis of various nucleotide sugars (map00541)
- Metabolic pathways (map01100)
- Biosynthesis of nucleotide sugars (map01250)

[Modules]
- GDP-6-deoxy-Tal biosynthesis, GDP-Man => GDP-6-deoxy-Tal (M01019)

Name of this reaction: GDP-6-deoxy-D-talose:NADP+ 4-oxidoreductase
KEGG reaction R03398

[Enzymes]
- GDP-6-deoxy-D-talose 4-dehydrogenase (EC 1.1.1.135)
- GDP-4-dehydro-D-rhamnose reductase (EC 1.1.1.187)

[Orthologs]
- GDP-6-deoxy-D-talose 4-dehydrogenase (tld, K22252)

[Comment]
- NAD+ (see R03396)

[Cross-references]
- RHEA: 10727
